Reactions and enzymes of one metabolic pathway
1. GTP + S-Adenosyl-L-methionine + Reduced acceptor <=> (8S)-3',8-Cyclo-7,8-dihydroguanosine 5'-triphosphate + 5'-Deoxyadenosine + L-Methionine + Acceptor
   enzyme: GTP 3',8-cyclase (EC 4.1.99.22) [Homo sapiens MOCS1; Mus musculus Mocs1; Escherichia coli K-12 moaA; Arabidopsis thaliana CNX2; Bacillus subtilis subsp. subtilis str. 168 moaA]
   note: natural substrates, generic
   ids: KEGG R09394; MetaCyc RXN-8340
2. carboxy-adenylated [small subunit of molybdopterin synthase] + [molybdopterin synthase sulfurtransferase]-S-sulfanyl-L-cysteine + reduced two electron carrier = thiocarboxylated [small subunit of molybdopterin synthase] + [molybdopterin synthase sulfurtransferase]-L-cysteine + AMP + oxidized electron carrier + H+
   enzyme: molybdopterin synthase sulfurtransferase (EC 2.8.1.11) [Homo sapiens MOCS3; Mus musculus Mocs3; Arabidopsis thaliana MOCS3]
   note: natural substrates, generic, protein
   ids: MetaCyc RXN-12473
3. L-cysteine + [molybdopterin synthase sulfurtransferase]-L-cysteine = L-alanine + [molybdopterin synthase sulfurtransferase]-S-sulfanyl-L-cysteine
   enzyme: cysteine desulfurase (EC 2.8.1.7) [Homo sapiens NFS1; Mus musculus Nfs1; Saccharomyces cerevisiae S288C NFS1; Escherichia coli K-12 csdA, iscS, sufS; Arabidopsis thaliana NFS2, NIFS1; Bacillus subtilis subsp. subtilis str. 168 iscS1, iscS2, nifS, sufS]
   note: natural substrates, protein
   ids: MetaCyc RXN-22698
4. (8S)-3',8-cyclo-7,8-dihydroguanosine 5'-triphosphate = cyclic pyranopterin phosphate + diphosphate
   enzyme: cyclic pyranopterin monophosphate synthase (EC 4.6.1.17) [Homo sapiens MOCS1; Mus musculus Mocs1; Escherichia coli K-12 moaC; Arabidopsis thaliana CNX3; Bacillus subtilis subsp. subtilis str. 168 moaC]
   note: natural substrates
   ids: MetaCyc RXN-17809; BRENDA BR51778
5. cyclic pyranopterin phosphate + thiocarboxylated [small subunit of molybdopterin synthase] + H2O = molybdopterin + small subunit of molybdopterin synthase + H+
   enzyme: molybdopterin synthase (EC 2.8.1.12) [Homo sapiens MOCS2; Mus musculus Mocs2; Escherichia coli K-12 moaE; Arabidopsis thaliana MOCS2; Bacillus subtilis subsp. subtilis str. 168 moaE]
   note: natural substrates, protein
   ids: MetaCyc RXN-8342
6. small subunit of molybdopterin synthase + ATP + H+ = carboxy-adenylated [small subunit of molybdopterin synthase] + diphosphate
   enzyme: molybdopterin-synthase adenylyltransferase (EC 2.7.7.80) [Homo sapiens MOCS3; Mus musculus Mocs3; Escherichia coli K-12 moeB; Arabidopsis thaliana MOCS3; Bacillus subtilis subsp. subtilis str. 168 moeB]
   note: natural substrates, protein
   ids: MetaCyc RXN-11361
Gene names in square brackets are Swiss-Prot proteins with that EC number.

Pathway: molybdopterin biosynthesis (MetaCyc pathway; reactions matched in BKMS-react)